Sh3bp2: innate immunity interactions
Curated in InnateDB. Organism: Mus musculus.

- Complex of 5 interactors (physical association; Vav1 dna). anti bait coimmunoprecipitation, macrophage, ascites, PMID 20439986